PTH2R (Homo sapiens): relations recorded in Comparative Toxicogenomics Database
This database curates links between chemicals and genes. Its gene-to-gene pairs are inferred by rule, often only because both genes are linked to the same chemical, so the cited papers may not show a direct effect.

PTH2R has its state changed by CXCL8 [PMID 25435355, 28238931]; HSPA1A [PMID 25435355, 31730894].
PTH2R is affected by 17beta-estradiol [PMID 17404688]; 2-methylcholine [PMID 21179406]; Arsenic [PMID 31135185]; CGP 52608 [PMID 28238834]; benzo[a]pyrene [PMID 22316170, 25435355, 27901495]; bisphenol A [PMID 31601247]; fipronil [PMID 27091632]; fulvestrant [PMID 31601247]; progesterone [PMID 17404688]; valproic acid [PMID 24935251].
PTH2R is in a complex with RORA.